Alpha-GDI-Rab3a complex, cytosolic
Organism: Rattus norvegicus
Source: CORUM 5.0

Subunits:
- Gdi1
- Rab3a